# 1-(4-Methoxyphenyl)-N-methyl-N-[(3-methyloxetan-3-yl)methyl]methanamine
KEGG compound C21775

[Properties]
- Formula: C14H21NO2
- Exact mass: 235.1572
- Mol weight: 235.322

[Reactions]
- 1-(4-Methoxyphenyl)-N-methyl-N-[(3-methyloxetan-3-yl)methyl]methanamine + H2O <=> 2-({[(4-Methoxyphenyl)methyl](methyl)amino}methyl)-2-methylpropane-1,3-diol (R11930, EC 3.3.2.9)

[Cross-references]
- PubChem: 354339118
